Regulon: SO0193 regulon
Organism: Shewanella loihica PV-4
Source: RegPrecise 3
Regulator type: Transcription factor
Regulation mode: repressor
Size: 2 genes in 1 operons
Method: comparative genomics reconstruction; positions are relative to the first gene's start codon
Biological process: Fatty acid metabolism
Regulator family: TetR
Regulator locus tag: Shew_0132
Regulog: SO0193 - Shewanellaceae

Regulated operons:
Operon SO0193-lplT
  Site: ATTGTGAACATTGTTTTTTAT at -70 (score 6.3)
  SO0193 (Shew_0132): fatty acid metabolism/phospholipid synthesis transcriptional regulator, TetR family
  lplT (Shew_0133): Lysophospholipid transporter LplT / 2-acylglycerophosphoethanolamine acyltransferase (EC 2.3.1.40) / Acyl-[acyl-carrier-protein] synthetase (EC 6.2.1.20)
